A KEGG ortholog group

Pathways:
- Cell cycle - Caulobacter (map04112)

Functional classification:
- KEGG Orthology (KO) > Brite Hierarchies > Protein families: signaling and cellular processes > Prokaryotic defense system
- Enzymes > 2. Transferases > 2.1  Transferring one-carbon groups > 2.1.1  Methyltransferases > 2.1.1.72  site-specific DNA-methyltransferase (adenine-specific)
- Prokaryotic defense system > Restriction and modification system (R-M system) > Type II R-M system > DNA methyltransferases

The ortholog described above: modification methylase
KEGG ortholog K13581
Symbol: ccrM
EC: 2.1.1.72

Cross-references:
- COG: COG0863
- GO: 0009007

References:
- Curtis PD and Brun YV. Getting in the loop: regulation of development in Caulobacter crescentus. Microbiol Mol Biol Rev 74:13-41 (2010) PMID:20197497 [Caulobacter]
- Zweiger G et al. A Caulobacter DNA methyltransferase that functions only in the predivisional cell. J Mol Biol 235:472-85 (1994) PMID:8289276
